Left side:
- 1-hexadecanoyl-2-(5-oxopentanoyl)-sn-glycero-3-phospho-(1'-sn-glycerol) [1-palmitoyl-2-(5-oxovaleroyl)-sn-glycero-3-phospho-(1'-sn-glycerol)(1−)]: CHEBI:142758; formula C27H50O11P, charge -1; SMILES CCCCCCCCCCCCCCCC(=O)OC[C@H](COP(=O)([O-])OC[C@@H](O)CO)OC(=O)CCCC=O
- NADPH [NADPH(4−)]: CHEBI:57783; formula C21H26N7O17P3, charge -4; SMILES NC(=O)C1=CN([C@@H]2O[C@H](COP(=O)([O-])OP(=O)([O-])OC[C@H]3O[C@@H](n4cnc5c(N)ncnc54)[C@H](OP(=O)([O-])[O-])[C@@H]3O)[C@@H](O)[C@H]2O)C=CC1
- H(+) [hydron]: CHEBI:15378; formula H, charge 1; SMILES [H+]
Right side:
- 1-hexadecanoyl-2-(5-hydroxypentanoyl)-sn-glycero-3-phospho-(1'-sn-glycerol) [1-palmitoyl-2-(5-hydroxyvaleroyl)-sn-glycero-3-phospho-(1'-sn-glycerol)(1−)]: CHEBI:142759; formula C27H52O11P, charge -1; SMILES CCCCCCCCCCCCCCCC(=O)OC[C@H](COP(=O)([O-])OC[C@@H](O)CO)OC(=O)CCCCO
- NADP(+) [NADP(3−)]: CHEBI:58349; formula C21H25N7O17P3, charge -3; SMILES NC(=O)c1ccc[n+]([C@@H]2O[C@H](COP(=O)([O-])OP(=O)([O-])OC[C@H]3O[C@@H](n4cnc5c(N)ncnc54)[C@H](OP(=O)([O-])[O-])[C@@H]3O)[C@@H](O)[C@H]2O)c1
Reaction SMILES (left to right): [H]C(=O)CCCC(=O)O[C@H](COC(=O)CCCCCCCCCCCCCCC)COP(=O)([O-])OC[C@@H](O)CO.NC(=O)C1=CN([C@@H]2O[C@H](COP(=O)([O-])OP(=O)([O-])OC[C@H]3O[C@@H](N4C=NC5=C4N=CN=C5N)[C@H](OP(=O)([O-])[O-])[C@@H]3O)[C@@H](O)[C@H]2O)C=CC1.[H+]>>CCCCCCCCCCCCCCCC(=O)OC[C@H](COP(=O)([O-])OC[C@@H](O)CO)OC(=O)CCCCO.NC(=O)C1=CC=C[N+]([C@@H]2O[C@H](COP(=O)([O-])OP(=O)([O-])OC[C@H]3O[C@@H](N4C=NC5=C4N=CN=C5N)[C@H](OP(=O)([O-])[O-])[C@@H]3O)[C@@H](O)[C@H]2O)=C1
Status: approved, chemically balanced.

Literature: PMID:17381426, PMID:15465833

These participants make up RHEA:58760: 1-hexadecanoyl-2-(5-oxopentanoyl)-sn-glycero-3-phospho-(1'-sn-glycerol) + NADPH + H(+) = 1-hexadecanoyl-2-(5-hydroxypentanoyl)-sn-glycero-3-phospho-(1'-sn-glycerol) + NADP(+)
